EC 4.4.1.33: R-phycocyanin alpha-cysteine-84 phycourobilin lyase/isomerase (BRENDA)
Reaction: [R-phycocyanin alpha-subunit]-Cys84-phycourobilin = apo-[R-phycocyanin alpha-subunit] + (2R,3E)-phycoerythrobilin
Class: Lyases > Carbon-sulfur lyases > Carbon-sulfur lyases (only sub-subclass identified to date)
Synonyms: RpcG
MetaCyc pathways: phycourobilin biosynthesis